Naphthalimides
Homo sapiens, Comparative Toxicogenomics Database, MeSH D053644

Naphthalimides results in decreased expression of mRNA:
- TEP1 (PMID 16098204)

Naphthalimides results in decreased expression of protein:
- TEP1 (PMID 16098204)

Naphthalimides results in decreased activity of protein:
- TERT (PMID 16098204)

Interactions in context:
- Acetylcysteine inhibits the reaction [[Naphthalimides co-treated with Spermidine] results in increased activity of CASP3 protein] (PMID 21349322)
- [Naphthalimides co-treated with Spermidine] results in increased activity of CASP3 protein (PMID 21349322)
- [Naphthalimides co-treated with Spermidine] results in decreased expression of XIAP protein (PMID 21349322)
